A glycan

[Properties]
* Mass: 1474.3
* Composition: (Gal)2 (Glc)2 (GlcNAc)1 (Hep)2 (Kdo)1

Name of this glycan: (Gal)2 (Glc)2 (GlcNAc)1 (Hep)2 (Kdo)1
KEGG glycan G05994

[Cross-references]
* CCSD
* GlyTouCan: G77927YD
* JCGGDB: JCGG-STR012088
